sesquiterpenes biosynthetic gene cluster (FunBGCs FBGC00444)

Organism: Metarhizium anisopliae ARSEF 549
Core enzymes: TC (Class1)

Genes, in cluster order
- ManBTPSL (MAN_10655; KID59485.1; 355 aa, -): terpene synthase ManBTPSL

References: PMID 31239482, doi:10.1038/s41598-019-45532-1